The TMEM132 (TMEM132) Family (TC 8.A.143)
=========================================

Transporter Classification Database family. Class 8: Accessory Factors Involved in Transport; subclass 8.A: Auxiliary transport proteins. 5 transport systems.

8.A.143.1.1  Transmembrane protein 132A, TMEM132A, of 1032 aas and 2 TMSs, N-terminal and near the C-terminus. It may play a role in embryonic and postnatal development of the brain. Increased resistance to cell death is induced by serum starvation in cultured cells. It regulates cAMP-induced GFAP gene expression via STAT3 phosphorylation (Sanchez-Pulido and Ponting 2018). It may play a role in Lowe syndrome (LS) (Liu et al. 2020).
Example: TMEM132A of Homo sapiens
Protein: TMEM132A (Q24JP5) - Transmembrane protein 132A - Homo sapiens (Human) - Golgi apparatus membrane / Single-pass type I membrane protein

8.A.143.1.2  Transmembrane protein 132E, TMEM132E of 1610 aas and 2 - 4 TMSs.
Example: TMEM132E of Danaus plexippus plexippus
Protein: XP_032513449.1 - transmembrane protein 132E - Danaus plexippus plexippus - 3 TMS

8.A.143.1.3  Uncharacterized protein of 1176 aas and 1 TMS near the C-terminus.
Example: UP of Helobdella robusta
Protein: XP_009025744.1 - hypothetical protein HELRODRAFT_189312 - Helobdella robusta - 2 TMS

8.A.143.1.4  Uncharacterized protein of 1948 aas and 2 TMSs, one at the N-terminus, and one near the C-terminus.
Example: UP of Opisthorchis viverrini
Protein: XP_009167162.1 - hypothetical protein T265_13443, partial - Opisthorchis viverrini

8.A.143.1.5  TMEM132e of 1074 aas and 2 TMSs. Ion channel function for the α9α10 nicotinic acetylcholine receptor (1.A.9.1.22) requires an auxiliary subunit, which can be transmembrane inner ear (TMIE; TC# 8.A,116) or TMEM132e. Both of these single-pass transmembrane proteins are enriched in hair cells and underlie nonsyndromic human deafness (Gu et al. 2020).
Example: TMEM132e of Homo sapiens
Protein: TMEM132E (Q6IEE7) - Transmembrane protein 132E - Homo sapiens (Human) - 1 TMS - Membrane / Single-pass type I membrane protein